iEKO11_1354: Folate Metabolism
Organism: Escherichia coli KO11FL
9 reactions and 10 genes.

1. Glycolaldehyde dehydrogenase, EC 1.2.1.21
   Glycolaldehyde + H2O + NAD+ => Glycolate + 2 H+ + NADH  (cytosol)
   Genes: EKO11_2403
   Rhea 20004, 20002; KEGG R01333; MetaNetX MNXR100060

2. Formyltetrahydrofolate deformylase, EC 3.5.1.10
   10-Formyltetrahydrofolate + H2O => Formate + H+ + 5,6,7,8-Tetrahydrofolate  (cytosol)
   Genes: EKO11_2620
   Rhea 19833, 19835; KEGG R00944; MetaNetX MNXR99669

3. Formate-tetrahydrofolate ligase, EC 6.3.4.3
   ATP + Formate + 5,6,7,8-Tetrahydrofolate => 10-Formyltetrahydrofolate + ADP + Phosphate  (cytosol)
   Rhea 20221, 20223; KEGG R00943; MetaNetX MNXR99672

4. Methenyltetrahydrofolate cyclohydrolase, EC 3.5.4.9, 1.5.1.15
   H2O + 5,10-Methenyltetrahydrofolate <=> 10-Formyltetrahydrofolate + H+  (cytosol)
   Genes: EKO11_3318
   Rhea 23701, 23700; KEGG R01655; MetaNetX MNXR101748

5. Glycine Cleavage System, EC 1.4.4.2, 1.8.1.4, 2.1.2.10
   Glycine + NAD+ + 5,6,7,8-Tetrahydrofolate => CO2 + 5,10-Methylenetetrahydrofolate + NADH + Ammonium  (cytosol)
   Genes: EKO11_0827 and EKO11_0828 and EKO11_0826 and EKO11_3800
   Rhea 27760, 27759; KEGG R01221; MetaNetX MNXR100330

6. Methylenetetrahydrofolate dehydrogenase (NADP), EC 1.5.1.5
   5,10-Methylenetetrahydrofolate + NADP+ <=> 5,10-Methenyltetrahydrofolate + NADPH  (cytosol)
   Genes: EKO11_3318
   Rhea 22814, 22813; KEGG R01220; MetaNetX MNXR101749

7. Tetrahydrofolate aminomethyltransferase, EC 2.1.2.10
   H2O + 5,10-Methenyltetrahydrofolate => 5-Formyltetrahydrofolate + H+  (cytosol)
   Genes: EKO11_1182
   Rhea 34770, 34769; KEGG R02300; MetaNetX MNXR99614

8. Aminomethyltransferase, EC 2.1.2.10
   5-Formyltetrahydrofolate + H+ => H2O + 5,10-Methenyltetrahydrofolate  (cytosol)
   Genes: EKO11_0820
   Rhea 34770, 34769; KEGG R02300; MetaNetX MNXR99614

9. 5,10-methylenetetrahydrofolate reductase (NADH), EC 1.5.1.20
   2 H+ + 5,10-Methylenetetrahydrofolate + NADH => 5-Methyltetrahydrofolate + NAD+  (cytosol)
   Genes: EKO11_4370
   Rhea 19822, 19823; KEGG R07168; MetaNetX MNXR101751